MNXR131627: glycine N-acyltransferase

Reaction: Salicyl-CoA (MNXM1364303) + glycine (MNXM29) = N-Salicylglycine (MNXM168588) + CoA (MNXM727276)
Not balanced or not checked.
EC numbers: 2.3.1.13 (glycine N-acyltransferase)

The same reaction in each source database:
- SABIO-RK 12951: Glycine + Salicyl-CoA = Coenzyme A + N-Salicylglycine
